LPS lipid A biosynthesis in Proteus mirabilis (strain HI4320)

Class: Bacterial outer membrane biogenesis

Member: Bifunctional protein GlmU, gene glmU (PMI3066), UniProt B4F0E9, EC 2.7.7.23, 2.3.1.157
  alpha-D-glucosamine 1-phosphate + acetyl-CoA = N-acetyl-alpha-D-glucosamine 1-phosphate + CoA + H(+) [RHEA:13725]
  N-acetyl-alpha-D-glucosamine 1-phosphate + UTP + H(+) = UDP-N-acetyl-alpha-D-glucosamine + diphosphate [RHEA:13509]
  Cofactors: Mg(2+)
  Location: Cytoplasm
  Function: Catalyzes the last two sequential reactions in the de novo biosynthetic pathway for UDP-N-acetylglucosamine (UDP-GlcNAc). The C-terminal domain catalyzes the transfer of acetyl group from acetyl coenzyme A to glucosamine-1-phosphate (GlcN-1-P) to produce N-acetylglucosamine-1-phosphate (GlcNAc-1-P), which is converted into UDP-GlcNAc by the transfer of uridine 5-monophosphate (from uridine 5-triphosphate), a reaction catalyzed by the N-terminal domain.
  Evidence for the pathway: by sequence model
